L-arginine biosynthesis in Petrotoga mobilis (strain DSM 10674 / SJ95)

Class: Amino-acid biosynthesis

Sub-pathway: L-arginine from L-ornithine and carbamoyl phosphate
Step 3 of 3: Argininosuccinate lyase, gene argH (Pmob_1701), UniProt A9BIA3, EC 4.3.2.1
  2-(N(omega)-L-arginino)succinate = fumarate + L-arginine [RHEA:24020]
  Location: Cytoplasm
  Evidence for the pathway: by sequence model

Sub-pathway: N(2)-acetyl-L-ornithine from L-glutamate
Step 2 of 4: Acetylglutamate kinase, gene argB (Pmob_1697), UniProt A9BI99, EC 2.7.2.8
  N-acetyl-L-glutamate + ATP = N-acetyl-L-glutamyl 5-phosphate + ADP [RHEA:14629]
  Location: Cytoplasm
  Function: Catalyzes the ATP-dependent phosphorylation of N-acetyl-L-glutamate.
  Evidence for the pathway: by sequence model
